MNXR167846: reaction in the MetaNetX namespace

Reaction: hexadecanoate + 2,3-dihexadecanoyl-sn-glycerol + H(+) = trihexadecanoylglycerol + H2O
Mass and charge balanced.
Compounds:
- hexadecanoate (MNXM108; chebi:7896), C16H31O2, charge -1, SMILES CCCCCCCCCCCCCCCC(=O)[O-]
- 2,3-dihexadecanoyl-sn-glycerol (MNXM146878; chebi:77394), C35H68O5, charge 0, SMILES CCCCCCCCCCCCCCCC(=O)OC[C@@H](CO)OC(=O)CCCCCCCCCCCCCCC
- H(+) (MNXM1; mnx:PROTON), H, charge 1, SMILES [H+]
- trihexadecanoylglycerol (MNXM22187; chebi:77393), C51H98O6, charge 0, SMILES CCCCCCCCCCCCCCCC(=O)OCC(COC(=O)CCCCCCCCCCCCCCC)OC(=O)CCCCCCCCCCCCCCC
- H2O (WATER; mnx:WATER), H2O, charge 0, SMILES [H]O[H]

The same reaction in each source database:
- Rhea 40627: trihexadecanoylglycerol + H2O = 2,3-dihexadecanoyl-sn-glycerol + hexadecanoate + H(+)
